Krt5: innate immunity interactions
Curated in InnateDB. Organism: Mus musculus.

- Complex of 6 interactors (physical association; Src rna). coimmunoprecipitation, keratinocyte, PMID 22529101